EC 3.4.21.7: plasmin (BRENDA) (part 3 of 6)
Reaction: Preferential cleavage: Lys-/- > Arg-/-; higher selectivity than trypsin. Converts fibrin into soluble products

Erbas, H.; Erten, O.; Irfanoglu, M.E. Breast cyst fluid plasmin activity and its effect on TGF-beta2 activation (2008), Cancer Invest., 26, 22-27.
Organisms: Homo sapiens
Substrates and products: transforming growth factor beta 2 + H2O -> ?
Inhibitors (-): alpha-antitrypsin; alpha2-antiplasmin; streptokinase
Source tissue: high level of plasmin activity in high electrolyte ratio breast cysts, which have a low risk for cancer development
Application: medicine (plasmin activates transforming growth factor beta 2, which has a potential protective role in breast cancer by its inhibitory effect on epithelial cell growth)

Biswas, N.; Vaingankar, S.M.; Mahata, M.; Das, M.; Gayen, J.R.; Taupenot, L.; Torpey, J.W.; OConnor, D.T.; Mahata, S.K. Proteolytic cleavage of human chromogranin a containing naturally occurring catestatin variants: differential processing at catestatin region by plasmin (2008), Endocrinology, 149, 749-757.
Organisms: Homo sapiens
Substrates and products: chromogranin A + H2O -> catestatin + ? (chromogranin A-wild-type, chromogranin A-Gly364Ser and chromogranin A-Arg374Gln completely digested with plasmin at 0.0004 mM); plasmin is 3-4fold less efficient in processing of the chromogranin A-Pro370Leu variant as compared to wild-type and the other varinats due to less efficient cleavage between Arg373-Arg374
Application: medicine (less efficient proteolytic processing of the Pro370Leu protein by plasmin, coupled with the strong association of this variant with ethnicity, contributes to the differential prevalence of cardiovascular disease across ethnic groups)

Tanka-Salamon, A.; Tenekedjiev, K.; Machovich, R.; Kolev, K. Suppressed catalytic efficiency of plasmin in the presence of long-chain fatty acids. Identification of kinetic parameters from continuous enzymatic assay with Monte Carlo stimulation (2008), FEBS J., 275, 1274-1282.
Organisms: synthetic construct
Substrates and products: D-norleucyl-hexahydrotyrosyl-lysine-p-nitroanilide + H2O -> ?
Activators (+): arachidonate; oleate; stearate
Inhibitors (-): arachidonate; oleate; stearate
Ki: 0.0002 mM for stearate (in the presence of 0.23 mM stearate); 0.0007 mM for stearate (in the presence of 0.175 mM stearate); 0.0012 mM for stearate (in the presence of 0.115 mM stearate); 0.0025 mM for stearate (in the presence of 0.065 mM stearate)
KM: 0.00589 mM for D-norleucyl-hexahydrotyrosyl-lysine-p-nitroanilide (in the absence of fatty acids); 0.00817 mM for D-norleucyl-hexahydrotyrosyl-lysine-p-nitroanilide (in the presence of 0.065 mM stearate); 0.01133 mM for D-norleucyl-hexahydrotyrosyl-lysine-p-nitroanilide (in the presence of 0.115 mM stearate); 0.01258 mM for D-norleucyl-hexahydrotyrosyl-lysine-p-nitroanilide (in the presence of 0.01 mM oleate); 0.02009 mM for D-norleucyl-hexahydrotyrosyl-lysine-p-nitroanilide (in the presence of 0.025 mM oleate); 0.02337 mM for D-norleucyl-hexahydrotyrosyl-lysine-p-nitroanilide (in the presence of 0.175 mM stearate); 0.02371 mM for D-norleucyl-hexahydrotyrosyl-lysine-p-nitroanilide (in the presence of 0.01 mM arachidonate); 0.02749 mM for D-norleucyl-hexahydrotyrosyl-lysine-p-nitroanilide (in the presence of 0.045 mM oleate); 0.04265 mM for D-norleucyl-hexahydrotyrosyl-lysine-p-nitroanilide (in the presence of 0.025 mM arachidonate); 0.05751 mM for D-norleucyl-hexahydrotyrosyl-lysine-p-nitroanilide (in the presence of 0.045 mM arachidonate); 0.05985 mM for D-norleucyl-hexahydrotyrosyl-lysine-p-nitroanilide (in the presence of 0.065 mM arachidonate); 0.07296 mM for D-norleucyl-hexahydrotyrosyl-lysine-p-nitroanilide (in the presence of 0.23 mM stearate); 0.1311 mM for D-norleucyl-hexahydrotyrosyl-lysine-p-nitroanilide (in the presence of 0.065 mM oleate)
Variants: truncated plasmin variants. Miniplasmin (des-kringle 1-4 plasmin) contains the kringle 5 and the catalytic domain of plasmin, whereas microplasmin (des-kringle 1-5 plasmin) is composed of the catalytic domain only. Miniplasmin (des-kringle 1-4 plasmin) is as sensitive to fatty acids as plasmin, whereas the activity of microplasmin (des-kringle 1-5 plasmin) is not affected

Gray, K.; Ellis, V. Activation of pro-BDNF by the pericellular serine protease plasmin (2008), FEBS Lett., 582, 907-910.
Organisms: Homo sapiens
Substrates and products: pro-brain-derived neurotrophic factor + H2O -> ? (plasmin is a specific and efficient activator of pro-brain-derived neurotrophic factor. The pro-form is rapidly processed to an 18 kDa fragment at a low concentration of plasmin. This C-terminal fragment is equivalent in size to the furin-processed, mature form of wild-type brain-derived neurotrophic factor. The proteolytic cleavage site is Arg125-Val126, within the consensus furin-cleavage motif)
Activators (+): activation of a low concentration of plasminogen by cell-associated plasminogen activators produces sufficient active plasmin to rapidly and efficiently process pro-brain-derived neurotrophic factor in the pericellular environment
Source tissue: in PC-3 cells, processing of pro-brain-derived neurotrophic factor by plasmin occurs in the pericellular environment
Application: medicine (processing of pro-brain-derived neurotrophic factor by plasmin stimulates neurite outgrowth on TrkB-transfected PC-12 cells to a similar extent than mature wild-type brain-derived neurotrophic factor)

Lei, H.; Velez, G.; Hovland, P.; Hirose, T.; Kazlauskas, A. Plasmin is the major protease responsible for processing PDGF-C in the vitreous of patients with proliferative vitreoretinopathy (2008), Invest. Ophthalmol. Vis. Sci., 49, 42-48.
Organisms: Homo sapiens, Oryctolagus cuniculus
Substrates and products: platelet-derived growth factor-C + H2O -> ? (plasmin is the major protease responsible for processing platelet-derived growth factor-C in patients undergoing retinal surgery. Plasmin is vastly more potent (192times faster) than tissue plasminogen activator in processing the substrate) [Homo sapiens]; platelet-derived growth factor-C + H2O -> ? (plasmin is the major protease responsible for processing platelet-derived growth factor-C in rabbits with proliferative vitreoretinopathy) [Oryctolagus cuniculus]
Inhibitors (-): alpha(2)-plasmin inhibitor (blocks plasmin activity) [Homo sapiens, Oryctolagus cuniculus]
Source tissue: eye [Homo sapiens, Oryctolagus cuniculus]; serum [Homo sapiens]; vitreous humor (normal eyes have a low, albeit detectable, level of plasmin. Levels of plasmin are higher in eyes from rabbits with proliferative vitreoretinopathy. Amounts correlate with the stage of proliferative vitreoretinopathy) [Oryctolagus cuniculus]; vitreous humor (vitreous from patients with proliferative vitreoretinopathy have readily detectable levels of plasmin. Presence of plasmin is not unique to patients with proliferative vitreoretinopathy, but also present in a patient undergoing retinal surgery unrelated to proliferative vitreoretinopathy) [Homo sapiens]
Application: medicine (blocking plasmin prevents the generation of active platelet-derived growth factor-C, which is the major platelet-derived growth factor isoform relevant for proliferative vitreoretinopathy. Thus, plasmin is a therapeutic target for patients with proliferative vitreoretinopathy) [Homo sapiens]

Nogami, K.; Shima, M.; Matsumoto, T.; Nishiya, K.; Tanaka, I.; Yoshioka, A. Mechanisms of plasmin-catalyzed inactivation of factor VIII: a crucial role for proteolytic cleavage at Arg336 responsible for plasmin-catalyzed factor VIII inactivation (2007), J. Biol. Chem., 282, 5287-5295.
Organisms: Homo sapiens
Substrates and products: factor VIII + H2O -> ? (cleaves the heavy chain of factor VIII into two terminal products, A137336 and A2 subunits, by limited proteolysis at Lys36, Arg336, Arg372, and Arg740. The 80-kDa light chain is converted into a 67-kDa subunit by cleavage at Arg1689 and Arg1721)
Inhibitors (-): pefabloc
Application: degradation (cleavage at Arg336 is a central mechanism of plasmin-catalyzed factor VIII inactivation. Cleavages at Arg336 and Lys36 are selectively regulated by the A2 and A3-C1-C2 domains, respectively, interacting with plasmin)

Zhang, Y.; Zhou, Z.H.; Bugge, T.H.; Wahl, L.M. Urokinase-type plasminogen activator stimulation of monocyte matrix metalloproteinase-1 production is mediated by plasmin-dependent signaling through annexin A2 and inhibited by inactive plasmin (2007), J. Immunol., 179, 3297-3304.
Organisms: Homo sapiens
Substrates and products: annexin A2 + H2O -> ? (interaction of plasmin with annexin A2 results in the stimulation of ERK1/2 and p38 MAPK, cyclooxygenase-2, and PGE(2), leading to increased matrix metalloproteinase-1 production); H-D-norleucyl-hexahydrotyrosol-lysine-para nitroanilide diacetate + H2O -> ?
Activators (+): high molecular weight urokinase-type plasminogen activator (induces a significant increase in plasmin activity in unstimulated or lipopolysaccharide-stimulated monocytes); low molecular weight urokinase-type plasminogen activator (induces a significant increase in plasmin activity in unstimulated or lipopolysaccharide-stimulated monocytes); ATF-urokinase-type plasminogen activator causes little, if any, increase in plasmin activity in unstimulated or lipopolysaccharide-stimulated monocytes
Inhibitors (-): inactive plasmin, in which the catalytic site has been irreversibly blocked with a peptide inhibitor
Source tissue: monocyte
Application: medicine (binding of inactive plasmin to annexin A2 inhibits plasmin induction of matrix metalloproteinase-1. Inactive plasmin may be useful in suppressing inflammatory diseases that involve a series of proteases (e.g., matrix metalloproteinases))

Huang, Y.; Border, W.A.; Lawrence, D.A.; Noble, N.A. Noninhibitory PAI-1 enhances plasmin-mediated matrix degradation both in vitro and in experimental nephritis (2006), Kidney Int., 70, 515-522.
Organisms: Rattus norvegicus
Substrates and products: beta-casein + H2O -> ?; chromozyme PL + H2O -> ?
Inhibitors (-): alpha2-antiplasmin (plasmin inhibitor, completely blocks ability of noninhibitory plasminogen activator inhibitor-type 1 to normalize ECM degradation); Aprotinin (plasmin inhibitor, completely blocks ability of noninhibitory plasminogen activator inhibitor-type 1 to normalize ECM degradation); noninhibitory plasminogen activator inhibitor-type 1 has no effect on plasmin activity and degradation of casein; plasminogen activator inhibitor-type 1 (totally blocks plasmin activity and degradation of casein); Tranexamic acid (plasmin inhibitor, completely blocks ability of noninhibitory plasminogen activator inhibitor-type 1 to normalize ECM degradation)
Source tissue: mesangial cell; ECM
Application: medicine (a mutant, noninhibitory plasminogen activator inhibitor-type 1 reduces pathological ECM accumulation in anti-thy-1 nephritis, in large part through effectively competing with native plasminogen activator inhibitor-type 1, thereby restoring plasmin generation and increasing plasmin-dependent degradation of matrix components)

Ishida, T.; Tsukada, H.; Hasegawa, T.; Yoshizawa, H.; Gejyo, F. Matrix metalloproteinase-1 activation via plasmin generated on alveolar epithelial cell surfaces (2006), Lung, 184, 15-19.
Organisms: Homo sapiens
Substrates and products: pro-matrix metalloproteinase-1 + H2O -> active matrix metalloproteinase-1 (matrix metalloproteinase-1 activation by the UP A/plasmin system)
Source tissue: A-549 cell (plasmin is generated by the plasmin/u-PA system on surfaces of A-549 alveolar lining cells)
Application: medicine (plasmin generation system plays an important role in tissue repair/remodeling)

Paczek, L.; Michalska, W.; Bartlomiejczyk, I. Trypsin, elastase, plasmin and MMP-9 activity in the serum during the human ageing process (2008), Age Ageing, 37, 318-323.
Organisms: Homo sapiens
Source tissue: serum (plasmin activity and alpha1-antitrypsin activity increase with age with a direct correlation between body mass index and elastase and plasmin activity, and alpha1-antitrypsin concentration. Plasmin and elastase activity and cholesterol concentration inversely correlate with trypsin activity and matrix metalloproteinase-9 concentration)

Ohtsuka, K.; Maekawa, I.; Waki, M.; Takenaka, S. Electrochemical assay of plasmin activity and its kinetic analysis (2009), Anal. Biochem., 385, 293-299.
Organisms: Homo sapiens
Substrates and products: Boc-Glu-Lys-Lys-4-methylcoumaryl-7-amide + H2O -> Boc-Glu-Lys-Lys + 7-amino-4-methylcoumarin
Inhibitors (-): 4-(2-aminoethyl)benzenesulfonyl fluoride
KM: ratio of kcat/Km values is 0.063 microM/s, pH 8.0, 37°C
Source tissue: commercial preparation
Application: analysis (electrochemical assay of plasmin activity based on a ferrocenyl peptide substrate having a plasmin-specific substrate sequence, Lys-thr-Phe-Lys, and immobilized on a gold electrode. Detection limit for plasmin is around 50 ng/ml or 0.15 mU/ml. Ratio of kcat/Km values is 0.063 microM/s)

Brazon, J.; DSuze, G.; DErrico, M.L.; Arocha-Pinango, C.L.; Guerrero, B. Discreplasminin, a plasmin inhibitor isolated from Tityus discrepans scorpion venom (2008), Arch. Toxicol., 83, 669-678.
Organisms: Homo sapiens
Inhibitors (-): discreplasminin (isolated from Tityus discrepans scorpion venom. Peptide with a relative molecular weight of less than 6000 Da and a pI value of 8.0. Discreplasminin strongly inhibits plasmin and moderately inhibits tissue plasminogen activator)

Guo, Y.; Li, J.; Hagstroem, E.; Ny, T. Protective effects of plasmin(ogen) in a mouse model of Staphylococcus aureus-induced arthritis (2008), Arthritis Rheum., 58, 764-772.
Organisms: Homo sapiens
Application: medicine (application of human plasminogen to plasminogen-deficient mice with bacterially induced arthritis. Plasmin protects against Staphylococcus aureus-induced arthritis by activating inflammatory cells, killing bacteria, removing necrotic tissue, and enhancing cytokine expression)

Kamio, N.; Hashizume, H.; Nakao, S.; Matsushima, K.; Sugiya, H. Plasmin is involved in inflammation via protease-activated receptor-1 activation in human dental pulp (2008), Biochem. Pharmacol., 75, 1974-1980.
Organisms: Homo sapiens
Natural substrates and products: addition of plasmin to fibroblast-like cells from dental pulp induces an increase in the intracellular Ca2+ concentration, which may be inhibited by inhibition of receptor PAR-1. Plasmin stimulates the expression of interleukin-8 mRNA and prostaglandin E2 release

Tjwa, M.; Janssens, S.; Carmeliet, P. Plasmin therapy enhances mobilization of HPCs after G-CSF (2008), Blood, 112, 4048-4050.
Organisms: Mus musculus
Natural substrates and products: role for plasmin in augmenting hematopoietic progenitor cell mobilization in response to granulocyte colony-stimulating factor
Variants: mice homozygotically lacking the plasminogen inhibitor Pai-1 or the plasmin inhibitor alpha2-antiplasmin show an increase in hematopoietic progenitor cell mobilization in response to granulocyte colony-stimulating factor

Flight, S.M.; Johnson, L.A.; Du, Q.S.; Warner, R.L.; Trabi, M.; Gaffney, P.J.; Lavin, M.F.; de Jersey, J.; Masci, P.P. Textilinin-1, an alternative anti-bleeding agent to aprotinin: Importance of plasmin inhibition in controlling blood loss (2009), Br. J. Haematol., 145, 207-211.
Organisms: Mus musculus
Inhibitors (-): Aprotinin (in a mouse tail-vein bleeding model, intravenous textilinin-1 and aprotinin cause similar decreases in blood loss while time to hemostasis in the textilinin-treated animals is significantly shorter); textilinin-1 (potent and reversible inhibition. At 5 microM almost complete inhibition of tissue plasminogen activator-induced fibrinolysis of whole blood clots without affecting the activated partial thromboplastin time for plasma. In a mouse tail-vein bleeding model, intravenous textilinin-1 and aprotinin cause similar decreases in blood loss while time to hemostasis in the textilinin-treated animals is significantly shorter)

Hou, Y.; Yang, L.; Mou, M.; Hou, Y.; Zhang, A.; Pan, N.; Qiang, R.; Wei, L.; Zhang, N. Annexin A2 regulates the levels of plasmin, S100A10 and fascin in L5178Y cells (2008), Cancer Invest., 26, 809-815.
Organisms: Mus musculus
Source tissue: L-5178-Y cell (leukaemic cell line. In L5178Y cells with knock-out of the gene for annexin A2, the mRNA level of plasminogen is not substantially changed, but the protein level of plasmin is significantly lowered. mRNA and protein levels of S100A10 and fascin are lower in annexin A2 knock-out cells than in wild-type L5178Y cells)
Variants: in L5178Y cells with knock-out of the gene for annexin A2, the mRNA level of plasminogen is not substantially changed, but the protein level of plasmin is significantly lowered. mRNA and protein levels of S100A10 and fascin are lower in annexin A2 knock-out cells than in wild-type L5178Y cells

Potier, A.; Lavigne, C.; Chappard, D.; Verret, J.L.; Chevailler, A.; Nicolie, B.; Drouet, M. Cutaneous manifestations in Hymenoptera and Diptera anaphylaxis: relationship with basal serum tryptase (2009), Clin. Exp. Allergy, 39, 717-725.
Organisms: Homo sapiens
Protein: patients with a history of systemic reaction to Hymenoptera and Diptera venom
Source tissue: blood serum
Application: medicine (16% of patients with a history of systemic reaction to Hymenoptera and Diptera venom show an elevated level of plasmin. These patients report fewer usual skin reactions, more flushing and frequently do not present skin reaction. Mastocytosis was diagnosed in 33% of patients with elevated plasmin level)

Heide, R.; van Doorn, K.; Mulder, P.G.; van Toorenenbergen, A.W.; Beishuizen, A.; de Groot, H.; Tank, B.; Oranje, A.P. Serum tryptase and SCORMA (SCORing MAstocytosis) Index as disease severity parameters in childhood and adult cutaneous mastocytosis (2008), Clin. Exp. Dermatol., 34, 462-468.
Organisms: Homo sapiens
Application: medicine (comparison of serum plasmin levels and scoring mastocytosis index reveals a positive correlation. Use of scoring mastocytosis index as a tool for evaluating the severity of cutaneous mastocytosis)

Hermel, M.; Prenner, J.; Alabdulrazzak, M.; Dailey, W.; Hartzer, M. Effect of intravitreal plasmin on vitreous removal through a 25-gauge cutting system in the rabbit in vivo (2009), Graefes Arch. Clin. Exp. Ophthalmol., 247, 331-334.
Organisms: Homo sapiens
Natural substrates and products: intravitreal plasmin injection increases the rate of vitreous removal in rabbits
Substrates and products: D-Val-Leu-Lys-4-nitroanilide + H2O -> D-Val-Leu-Lys + 4-nitroaniline

Marcinkiewicz, M.; Gordon, P.V. A role for plasmin in platelet aggregation: differential regulation of IGF release from IGF-IGFBP complexes? (2008), Growth Horm. IGF Res., 18, 325-334.
Organisms: Homo sapiens
Natural substrates and products: plasmin can differentially modulate platelet aggregation in response to intrinsic heterogeneities within the insulin-like growth factor/insulin-like growth factor binding protein complexes

Attali, C.; Durmort, C.; Vernet, T.; Di Guilmi, A.M. The interaction of Streptococcus pneumoniae with plasmin mediates transmigration across endothelial and epithelial monolayers by intercellular junction cleavage (2008), Infect. Immun., 76, 5350-5356.
Organisms: Homo sapiens
Protein: commercial product
Substrates and products: cadherin + H2O -> ? (plasmin bound to pneumococci is able to cleave recombinant vascular endothelial cadherin); adherence of plasmin-coated encapsulated or unencapsulated pneumococci induces sporadic disruption of EaHy or A549 monolayer cell junctions
Application: medicine (in presence of plasmin on the bacterial surface, Streptococcus pneumoniae transmigration across epithelial A549 and endothelial EaHy layer increases)

Kucharewicz, I.; Mogielnicki, A.; Kasacka, I.; Buczko, W.; Bodzenta-?ukaszyk, A. Plasmin system regulation in an ovalbumin-induced rat model of asthma (2008), Int. Arch. Allergy Immunol., 147, 190-196.
Organisms: Rattus norvegicus
Protein: ovalbumin-induced rat model of asthma
Application: medicine (induction of asthma by ovalbumin results in thickening of the airway wall, hypertrophy of smooth muscle cells, infiltration of inflammatory cells, subepithelial fibrosis, epithelial and endothelial lesions. Tissue plasminogen activator activity is significantly decreased in asthmatic animals, and activity of plasmin inhibitor PAI-1 is significantly higher as is alpha2-antiplasmin, consistent with the superiority of plasmin system inhibition over activation in plasma)

Bonadonna, P.; Perbellini, O.; Passalacqua, G.; Caruso, B.; Colarossi, S.; Dal Fior, D.; Castellani, L.; Bonetto, C.; Frattini, F.; Dama, A.; Martinelli, G.; Chilosi, M.; Senna, G.; Pizzolo, G.; Zanotti, R. Clonal mast cell disorders in patients with systemic reactions to Hymenoptera stings and increased serum tryptase levels (2009), J. Allergy Clin. Immunol., 123, 680-686.
Organisms: Homo sapiens
Protein: patients with systemic reactions to Hymenoptera stings
Application: medicine (11% of patients with systemic reactions to Hymenoptera stings display increased serum baseline plasmin level and 70% of these have a history of anaphylaxis. Indication of bone marrow examination for the diagnosis of clonal mast cell disease)

Mannaioni, G.; Orr, A.G.; Hamill, C.E.; Yuan, H.; Pedone, K.H.; McCoy, K.L.; Berlinguer Palmini, R.; Junge, C.E.; Lee, C.J.; Yepes, M.; Hepler, J.R.; Traynelis, S.F. Plasmin potentiates synaptic N-methyl-D-aspartate receptor function in hippocampal neurons through activation of protease-activated receptor-1 (2008), J. Biol. Chem., 283, 20600-20611.
Organisms: Mus musculus
Natural substrates and products: plasmin may serve as an endogenous PAR1 activator that can increase Ca2+ concentration, in astrocytes and potentiate N-methyl-D-aspartate receptor synaptic currents in CA1 pyramidal neurons
Source tissue: astrocyte (plasmin evokes an increase in both phosphoinositide hydrolysis and Fura-2/AM fluorescence in cultured cortical astrocytes. Plasmin activiates extracellular signal-regulated kinase and induces a rise in intracellular Ca2+ concentration and phopho-ERK1/2 levels); hippocampus (plasmin has no effect on ERK1/2 signaling or Ca2+ concentraion in primary cultured hippocampal neurons or hippocampal slices); pyramidal neuron (in CA1 pyramidal neuron, plasmin application potentiates the N-methyl-D-aspartate receptor-dependent component of miniature excitatory postsynaptic currents recorded from CA1 pyramidal neurons but has no effect on -amino-3-hydroxy-5-methyl-4-isoxazole propionate- or -aminobutyric acid receptor-mediated synaptic currents. Plasmin also increased N-methyl-D-aspartate-induced whole cell receptor currents recorded from CA1 pyramidal cells)

Passero, C.J.; Mueller, G.M.; Rondon-Berrios, H.; Tofovic, S.P.; Hughey, R.P.; Kleyman, T.R. Plasmin activates epithelial Na+ channels by cleaving the gamma subunit (2008), J. Biol. Chem., 283, 36586-36591.
Organisms: Bos taurus
Natural substrates and products: epithelial sodium channel gamma subunit + H2O -> ? (plasmin activates epithelial sodium channels in association with inducing cleavage of the gamma subunit at gammaLys194, a site distal to the furin site. A gammaK194A mutant epithelial sodium channel subunit prevents both plasmin-dependent activation of epithelial sodium channel and plasmin-dependent production of a unique 70-kDa carboxyl-terminal gamma subunit cleavage fragment)
Source tissue: commercial preparation

Yuan, H.; Vance, K.M.; Junge, C.E.; Geballe, M.T.; Snyder, J.P.; Hepler, J.R.; Yepes, M.; Low, C.M.; Traynelis, S.F. The serine protease plasmin cleaves the amino-terminal domain of the NR2A subunit to relieve zinc inhibition of the N-methyl-D-aspartate receptors (2009), J. Biol. Chem., 284, 12862-12873.
Organisms: Homo sapiens
Natural substrates and products: N-methyl-D-aspartate receptor NR2A subunit -> ? (plasmin cleaves the native NR2A amino-terminal domain, removing the functional high affinity Zn2+ binding site. Plasmin also cleaves recombinant NR2A amino-terminal domain at lysine 317, thereby producing a 40 kDa fragment, consistent with plasmin-induced NR2A cleavage fragmentsobserved in rat brain preparations. Zn2+ inhibition of agonist-evoked N-methyl-D-aspartate receptor currents of NR1/NR2A-transfected HEK 293 cells and cultured cortical neurons is significantly reduced by plasmin treatment. Mutating the plasmin cleavage site Lys317 on NR2A to alanine blocks plasmins effect on Zn2+ inhibition)
Source tissue: commercial preparation

Dalsgaard, T.K.; Heegaard, C.W.; Larsen, L.B. Plasmin digestion of photooxidized milk proteins (2008), J. Dairy Sci., 91, 2175-2183.
Organisms: Bos taurus
Substrates and products: alpha-lactalbumin + H2O -> ? (hydrolysis is highly dependent on photooxidation state of substrate); alphaS-casein + H2O -> ? (hydrolysis is highly dependent on photooxidation state of substrate); beta-casein + H2O -> ? (hydrolysis is highly dependent on photooxidation state of substrate); beta-lactoglobulin + H2O -> ? (hydrolysis is highly dependent on photooxidation state of substrate); kappa-casein + H2O -> ? (hydrolysis is highly dependent on photooxidation state of substrate); lactoferrin + H2O -> ? (hydrolysis is highly dependent on photooxidation state of substrate)
Source tissue: commercial preparation
Application: nutrition (hydrolysis of milk proteins alphaS-casein, beta-casein, kappa-casein, alpha-lactalbumin, beta-lactoglobulin, and lactoferrin is highly dependent on photooxidation state of substrate. Changes in the formation of potential angiotensin I-converting enzyme-inhibitory peptides as well as peptides proposed to have anti-bactericidal activities are observed after oxidation of substrates before plasmin hydrolysis)

Kothari, H.; Kaur, G.; Sahoo, S.; Idell, S.; Rao, L.V.; Pendurthi, U. Plasmin enhances cell surface tissue factor activity in mesothelial and endothelial cells (2009), J. Thromb. Haemost., 7, 121-131.
Organisms: Homo sapiens
Natural substrates and products: both plasmin and thrombin increase cell surface tissue factor activity in human pleural mesothelial cells by 3- to 4fold. Plasmin-induced tissue factor activity is not dependent on the de novo synthesis of tissue factor. In HUVEC, plasmin has a minimal effect on unperturbed HUVEC whereas it markedly increases tissue factor activity of activated HUVEC. Plasmin treatment neither affects anionic phospholipid levels at the cell surface nor releases protein disulfide isomerase; tissue factor pathway inhibitor + H2O -> ? (plasmin increases tissue factor activity by inactivating the cell-associated tissue factor pathway inhibitor by a limited proteolysis)
Source tissue: commercial preparation

Miah, M.F.; Boffa, M.B. Functional analysis of mutant variants of thrombin-activatable fibrinolysis inhibitor resistant to activation by thrombin or plasmin (2009), J. Thromb. Haemost., 7, 665-672.
Organisms: Homo sapiens
Substrates and products: protein context, as well as the identity of amino acids at protease cleavage sites, dictate protease specificity; thrombin-activatable fibrinolysis inhibitor + H2O -> ? (mutant variants with variants in the amino acids surrounding the scissile R92-A93 bond such as P91S, R92K, and S90P exhibit specific impairment of activation by plasmin)
KM: 0.005 mM for thrombin-activatable fibrinolysis inhibitor
kcat: 0.00042 s-1 for thrombin-activatable fibrinolysis inhibitor

Zhang, X.; Hoang, E.; Nothnick, W.B. Estrogen-induced uterine abnormalities in TIMP-1 deficient mice are associated with elevated plasmin activity and reduced expression of the novel uterine plasmin protease inhibitor serpinb7 (2009), Mol. Reprod. Dev., 76, 160-172.
Organisms: Mus musculus
Substrates and products: steroid-treated ovariectomized mice deficient in tissue inhibitor of metalloprotease-1 and exposed to estrogen show a significant increase in plasmin activity. Increase is probably due to reduced expression of plasmin inhibitors serpinb7 and serpinb2
Inhibitors (-): serpinb2 (steroid-treated ovariectomized mice deficient in tissue inhibitor of metalloprotease-1 and exposed to estrogen show a significant increase in plasmin activity. Increase is probably due to reduced expression of plasmin inhibitors serpinb7 and serpinb2); serpinb7 (steroid-treated ovariectomized mice deficient in tissue inhibitor of metalloprotease-1 and exposed to estrogen show a significant increase in plasmin activity. Increase is probably due to reduced expression of plasmin inhibitors serpinb7 and serpinb2. Serpinb7 is localized to luminal and glandular epithelial cells of the uterus. Expression of serpinb7 is decreased by estrogen and shows an inverse relationship with plasmin activity)
Source tissue: uterus (steroid-treated ovariectomized mice deficient in tissue inhibitor of metalloprotease-1 and exposed to estrogen show a significant increase in plasmin activity. Increase is probably due to reduced expression of plasmin inhibitors serpinb7 and serpinb2)

Papanikolaou, T.; Amiridis, G.S.; Dimitriadis, I.; Vainas, E.; Rekkas, C.A. Effect of plasmin, plasminogen activators and a plasmin inhibitor on bovine in vitro embryo production (2008), Reprod. Fertil. Dev., 20, 320-327.
Organisms: Bos taurus
Source tissue: commercial preparation
Application: agriculture (effect of plasmin on in vitro embryo production. Plasmin added to the 18 h in vitro maturation medium increases the maturation rate of embryos without affecting fertilization or embryo development rates)

Zhi-Liang, W.; Wo-Dong, S.; Min, L.; Xiao-Ping, B.; Jin, J. Pharmacologic vitreolysis with plasmin and hyaluronidase in diabetic rats (2009), Retina (Philadelphia, Pa.), 29, 269-274.
Organisms: Rattus norvegicus
Source tissue: eye
Application: pharmacology (intravitreous injection of plasmin induces partial posterior vitreous detachment in diabetic rats. Combinantion of hyaluronidase and plasmin can induce complete posterior vitreous detachment. It ismore difficult to induce posterior vitreous detachment in diabetic rats than in healthy rats. No obvious toxic reaction was observed in each group)

Hunt, J.A.; Petteway, S.R.; Scuderi, P.; Novokhatny, V. Simplified recombinant plasmin: production and functional comparison of a novel thrombolytic molecule with plasma-derived plasmin (2008), Thromb. Haemost., 100, 413-419.
Organisms: Homo sapiens
Substrates and products: D-Val-L-Leu-L-Lys-4-nitroanilide + H2O -> D-Val-L-Leu-L-Lys + 4-nitroaniline (i.e. S2251)
Inhibitors (-): alpha2-antiplasmin (similar inhibition of native enzyme and deletion mutant lacking the middle portion of the molecule); alpha2-Macroglobulin (similar inhibition 0f native enzyme and deletion mutant lacking the middle portion of the molecule)
KM: 0.138 mM for D-Val-L-Leu-L-Lys-4-nitroanilide (deletion mutant lacking the middle portion of the protein); 0.193 mM for D-Val-L-Leu-L-Lys-4-nitroanilide (native enzyme)
kcat: 12.6 s-1 for D-Val-L-Leu-L-Lys-4-nitroanilide (deletion mutant lacking the middle portion of the protein); 12.7 s-1 for D-Val-L-Leu-L-Lys-4-nitroanilide (native enzyme)
Variants: construction of a deletion mutant of plasminogen lacking the middle portion of the molecule, resulting in kringle I attachment to the serine protease domain. After expression in Escherichia coli and purification, mutant plasminogen is effectively converted to mutant plasmin by tissue plasminogen activator. Mutant plasmin is rapidly inhibited by alpha2-antiplasmin an alpha2-macroglobulin. It demonstrates fibrinolytic potency comparable to human plasma-derived plasmin
Cloning: expression in Escherichia coli
Application: pharmacology (construction of a deletion mutant of plasminogen lacking the middle portion of the molecule, resulting in kringle I attachment to the serine protease domain. After expression in Escherichia coli and purification, mutant plasminogen is effectively converted to mutant plasmin by tissue plasminogen activator. Mutant plasmin is rapidly inhibited by alpha2-antiplasmin an alpha2-macroglobulin. It demonstrates fibrinolytic potency comparable to human plasma-derived plasmin and is a potentially safe and effective direct thrombolytic agent)